An enzyme

## Reaction
  a jasmonoyl-L-amino acid + H2O = jasmonate + an L-amino acid

## Reactions in KEGG
  Jasmonoyl-L-amino acid + H2O <=> (-)-Jasmonic acid + L-Amino acid (R11622)

## Substrates
  jasmonoyl-L-amino acid; H2O

## Products
  jasmonate; L-amino acid

Name of this enzyme: jasmonoyl-L-amino acid hydrolase
EC 3.5.1.127
Class: Hydrolases > Acting on carbon-nitrogen bonds, other than peptide bonds > In linear amides
Systematic name: jasmonoyl-L-amino acid amidohydrolase
Also called: IAR3 (gene name); ILL4 (gene name); ILL6 (gene name)

## Comment
  This entry includes a family of enzymes that recyle jasmonoyl-amino acid conjugates back to jasmonates. The enzymes from Arabidopsis thaliana have been shown to also act on 12-hydroxyjasmonoyl-L-isoleucine, generating tuberonic acid.

## Orthologs
  jasmonoyl-L-amino acid hydrolase (IAR3, ILL6, K21604): Arabidopsis ILL6, IAR3

## History
  EC 3.5.1.127 created 2017

## References
  Widemann E et al. The amidohydrolases IAR3 and ILL6 contribute to jasmonoyl-isoleucine hormone turnover and generate 12-hydroxyjasmonic acid upon wounding in Arabidopsis leaves. J Biol Chem 288:31701-14 (2013) PMID:24052260
